PTCH1
Type: protein
Organism: Homo sapiens
Identifier: Q13635
Protein name: Protein patched homolog 1

Curated causal relations that act on it:
- GPC6 (Glypican-6) up-regulates the activity of PTCH1 by binding.
  Evidence (PMID 31756413; Homo sapiens): Based on results from in vitro experiments, we had previously proposed that GPC6 stimulates Hh signaling by interacting with Hh and Patched1 (Ptc1), and facilitating/stabilizing their interaction.
- LRP2 (Low-density lipoprotein receptor-related protein 2) up-regulates the quantity of PTCH1 by binding.
  Evidence (PMID 26872844; Homo sapiens, brain): LRP2 Promotes SHH Activity in Neurogenic Niches of the Developing and Adult Brain. In the RDVM, LRP2 forms a co-receptor complex with PTCH1 facilitating SHH binding and internalization of SHH/PTCH1 complexes, a prerequisite for pathway activation (Fig. 3B).
- GLI1 (Transcription activator GLI1) increases the expression of PTCH1 by transcriptional regulation (indirect).
  Evidence (PMID 16571352; Mus musculus, MEF cell): Primary mouse embryonic fibroblasts responded to Shh stimulation with the induction of Hh target genes Gli1, Ptc1, and Hip1.These observations support the previously advanced notion of a functional redundancy or cooperativity between Gli2 and Gli1 in activation of target genes [18] and [43] and indicate a functional cooperation between Gli3 and Gli1.
  Evidence (PMID 19860666; Homo sapiens, breast cancer cell, lung cancer cell): Gli activators bind to gaccaccca motif to regulate transcription of gli1, ptch1, ptch2, hhip1, mycn, ccnd1, ccnd2, bcl2, cflar, foxf1, foxl1, prdm1 (blimp1), jag2, grem1, and follistatin
- GLI2 (Transcription activator GLI2) increases the expression of PTCH1 by transcriptional regulation (indirect).
  Evidence (PMID 16571352; Mus musculus, MEF cell): Primary mouse embryonic fibroblasts responded to Shh stimulation with the induction of Hh target genes Gli1, Ptc1, and Hip1.These observations support the previously advanced notion of a functional redundancy or cooperativity between Gli2 and Gli1 in activation of target genes [18] and [43] and indicate a functional cooperation between Gli3 and Gli1.
- GLI3 (Transcription activator GLI3) increases the expression of PTCH1 by transcriptional regulation.
  Evidence (PMID 17419683; Homo sapiens): Binding of n-shh to ptch1 inhibits repression of smo, leading to activationof some genes and de-repression of others through the effects of smo on the gli family of transcription factors.
  Evidence (PMID 16571352; Mus musculus, MEF cell): Primary mouse embryonic fibroblasts responded to Shh stimulation with the induction of Hh target genes Gli1, Ptc1, and Hip1.These observations support the previously advanced notion of a functional redundancy or cooperativity between Gli2 and Gli1 in activation of target genes [18] and [43] and indicate a functional cooperation between Gli3 and Gli1.
  Evidence (PMID 19860666; Homo sapiens): GLI activators bind to GACCACCCA motif to regulate transcription of GLI1, PTCH1, PTCH2, HHIP1, MYCN, CCND1, CCND2, BCL2, CFLAR, FOXF1, FOXL1, PRDM1 (BLIMP1), JAG2, GREM1, and Follistatin
- IHH (Indian hedgehog protein) down-regulates the activity of PTCH1 by binding.
  Evidence (PMID 9811851; Homo sapiens, skin): Biochemical analysis of ptch and ptch2 shows that they both bind to all hedgehog family members with similar affinity and that they can form a complex with smo.Current models suggest that binding of Shh to PTCH prevents the normal inhibition of the seven-transmembrane-protein Smoothened (SMO) by PTCH.
- SHH (Sonic hedgehog protein) down-regulates the activity of PTCH1 by binding.
  Evidence (PMID 14556242; Homo sapiens): In the responding cell, active Hedgehog binds to its receptor Patched, a 12-pass transmembrane protein, which frees Smoothened, an adjacent 7-pass transmembrane protein, for downstream signaling.Thus, a balance is created by the antagonism of Hedgehog and Patched, whose relative concentrations alternate with respect to each other.
  Evidence (PMID 15618519; Homo sapiens): Binding of sonic hedgehog (shh) to patched (ptc) relieves the latter's tonic smoothened (smo), a receptor that spans the cell membrane seven times. .Ptch Exists in vertebrates as two isoforms, ptch1 and ptch2, which seem to be equivalent in terms of binding the three hh isoforms.
  Evidence (PMID 9811851; Homo sapiens, skin): Biochemical analysis of ptch and ptch2 shows that they both bind to all hedgehog family members with similar affinity and that they can form a complex with smo.Current models suggest that binding of Shh to PTCH prevents the normal inhibition of the seven-transmembrane-protein Smoothened (SMO) by PTCH.
- SLITRK5 (SLIT and NTRK-like protein 5) down-regulates the activity of PTCH1 by binding.
  Evidence (PMID 34326333; Mus musculus, osteoblast): SLITRK5 interacts with SHH and PTCH1. Mechanistically, SLITRK5 binds to hedgehog ligands via its extracellular domain and interacts with PTCH1 via its intracellular domain. SLITRK5 is present in the primary cilium, and loss of SLITRK5 enhances SMO ciliary enrichment upon SHH stimulation. Thus, SLITRK5 is a negative regulator of hedgehog signaling in osteoblasts that may be attractive as a therapeutic target to enhance bone formation.
- Yellow AB (chemical) down-regulates PTCH1 by chemical inhibition.
  Evidence (PMID 17970037; Homo sapiens): Anti-patched-1 antibodies suppress hedgehog signaling pathway and pancreatic cancer proliferation.
- CASP3 (Caspase-3) down-regulates PTCH1 by cleavage at Asp1405 (CPGYPETdHGLFEDP).
  Evidence (PMID 23074268; Homo sapiens): Like other dependence receptors, ptc1 contains a dependence-as-associated receptor c-terminal motif that is cleaved by caspases at a conserved aspartic acid (asp 1392) in the absence of shh, to expose a proapoptotic domain.
- CASP3 (Caspase-3) down-regulates the activity of PTCH1 by cleavage at Asp1405 (CPGYPETdHGLFEDP).
  Evidence (PMID 12907805; Homo sapiens): Like other dependence receptors, ptc1 contains a dependence-as-associated receptor c-terminal motif that is cleaved by caspases at a conserved aspartic acid (asp 1392) in the absence of shh, to expose a proapoptotic domain.
- Caspase 3 complex (complex: CASP3) down-regulates the activity of PTCH1 by cleavage at Asp1405 (CPGYPETdHGLFEDP).
  Evidence (PMID 12907805; Homo sapiens): Like other dependence receptors, ptc1 contains a dependence-as-associated receptor c-terminal motif that is cleaved by caspases at a conserved aspartic acid (asp 1392) in the absence of shh, to expose a proapoptotic domain.
- Caspase 3 complex (complex: CASP3) down-regulates PTCH1 by cleavage at Asp1405 (CPGYPETdHGLFEDP).
  Evidence (PMID 23074268; Homo sapiens): Like other dependence receptors, ptc1 contains a dependence-as-associated receptor c-terminal motif that is cleaved by caspases at a conserved aspartic acid (asp 1392) in the absence of shh, to expose a proapoptotic domain.